RPM-1 Uses Both Ubiquitin Ligase and Phosphatase-Based Mechanisms to Regulate DLK-1 during Neuronal Development
RPM-1 Uses Both Ubiquitin Ligase and Phosphatase-Based Mechanisms to Regulate DLK-1 during Neuronal Development. Scott T. Baker, et al. PLoS Genet. 2014 May;10(5):e1004297. PMC4014440, F9

RPM-1 is a positive regulator of the GLO-4 pathway, and acts as part of a complex with FSN-1 that ubiquitinates and negatively regulates DLK-1. PPM-2 is also part of an RPM-1 protein complex and negatively regulates DLK-1 via dephosphorylation at S874.
